Pathway figure: Role of stromal cell-derived factor 1A pathway in bone metastatic prostate cancer
Paper: Role of stromal cell-derived factor 1α pathway in bone metastatic prostate cancer. Nisha Gupta, et al. J Biomed Res. 2016 May;30(3):181-185. PMC4885164, Fig. 1
Possible Homo sapiens genes, matched automatically to the figure's text: CXCL16, CXCR4, CD164, MSC

Caption: SDF-1α/CXCR4 axis activation in prostate cancer cells could be driven by oncogenic events (e.g., the loss of PTEN and subsequent activation of PI3K/Akt pathway), or by microenvironmental factors (e.g., hypoxia, fibrosis, inflammation). When CXCR4 is inhibited, it could lead to inhibition of VEGF and MMP-9 expression, a delay in tumor growth and reduction in metastasis. SDF1α can induce CD164 expression in prostate cancer cells and there by increase their ability to adhere to human bone marrow endothelial cells. In bone metastases, CXCL16 (a ligand for CXCR6) can stimulate the differentiation of mesenchymal stem/stromal cells (MSCs) into cancer-associated fibroblasts (CAFs), which secrete high levels of SDF1α. SDF1α could also be locally produced by osteoblasts. SDF1α and CXCR4 overexpression could also be stimulated by TGF-β2, which is expressed by dormant disseminated prostate cancer cells in bone marrow. Finally, hypoxia-induced factor (HIF)-1a and HIF-2a may induce the expression of epithelial-to mesenchymal-transition (EMT)-associated molecules snail and twist. In turn, inhibition of SDF-1α could lead to downregulation of the expression of MMP-9, ZEB-1, CD133 and CXCR4 in bone metastatic prostate tumors. Figure courtesy of Rekha Gupta and Priscilla R.C. Jainandunsing.
